Curated chemical-gene interactions, Comparative Toxicogenomics Database (part 1 of 8)
Organism: Mus musculus

The compound results in increased expression of mRNA:
- Abcb11, Cyp7a1, Nr0b2, Nr1h3, Nr1h4, Slc10a1 (PMID 28549616)
- Hmgcr, Ppara, Srebf2 (PMID 23900008)
- Ccl3, Ccl4 (PMID 24370436)
- Serpine1 (PMID 30341732)
- Srebf1 (PMID 16763553)

The compound results in increased expression of protein:
- Abcb11, Cyp7a1, Nr1h4 (PMID 28549616)
- Cpb2, Serpine1 (PMID 30341732)
- Srebf1 (PMID 16763553)

The compound results in decreased expression of mRNA:
- Cat, Fabp1, Gal3st1, Gltp, Sod1 (PMID 30341732)

The compound deficiency results in increased expression of mRNA:
- Hmgcs1, Ldlr, Sqle, Srebf2 (PMID 20926756)

The compound results in decreased expression of protein:
- Fabp1, Gal3st1, Gltp (PMID 30341732)

The compound metabolite results in increased expression of mRNA:
- Aldh1a1, Aldh1a2 (PMID 16763553)

The compound results in decreased secretion of protein:
- Adipoq (PMID 23900008)

The compound results in decreased activity of protein:
- Cat (PMID 23900008)

The compound deficiency results in decreased expression of mRNA:
- Cyp3a11 (PMID 20926756)

The compound deficiency results in decreased expression of protein:
- Cyp3a11 (PMID 20926756)

The compound affects the expression of:
- Cyp7a1 (PMID 10809780)

The compound deficiency results in increased activity of protein:
- Srebf2 (PMID 20926756)

Interactions in context:
- [lard co-treated with the compound co-treated with Dietary Sucrose co-treated with Fructose co-treated with Glucose] results in decreased expression of A2M mRNA (PMID 37567420)
- [Plant Preparations co-treated with the compound] results in increased expression of ABCA1 mRNA (PMID 23900008)
- [[Plant Preparations co-treated with the compound] results in increased expression of ABCA1 mRNA] which results in increased secretion of Cholesterol (PMID 23900008)
- [lard co-treated with the compound co-treated with Dietary Sucrose co-treated with Fructose co-treated with Glucose co-treated with Herbicides] results in decreased expression of ABCA17 mRNA (PMID 37567420)
- [lard co-treated with the compound co-treated with Dietary Sucrose co-treated with Fructose co-treated with Glucose] results in increased expression of ABCA17 mRNA (PMID 37567420)
- [lard co-treated with the compound co-treated with Dietary Sucrose co-treated with Fructose co-treated with Glucose co-treated with 2,4-Dichlorophenoxyacetic Acid] results in increased expression of ABCB4 mRNA (PMID 37567420)
- [lard co-treated with the compound co-treated with Dietary Sucrose co-treated with Fructose co-treated with Glucose] results in increased expression of ABCD2 mRNA (PMID 37567420)
- [the compound co-treated with Dietary Fats] results in decreased phosphorylation of ACACA protein (PMID 32923658)
- [lard co-treated with the compound co-treated with Dietary Sucrose co-treated with Fructose co-treated with Glucose co-treated with 2,4-Dichlorophenoxyacetic Acid] results in increased expression of ACOT1 mRNA (PMID 37567420)
- [lard co-treated with the compound co-treated with Dietary Sucrose co-treated with Fructose co-treated with Glucose co-treated with Glyphosate] results in increased expression of ACSBG1 mRNA (PMID 37567420)
- [lard co-treated with the compound co-treated with Dietary Sucrose co-treated with Fructose co-treated with Glucose] results in decreased expression of ACSM3 mRNA (PMID 37567420)
- [lard co-treated with the compound co-treated with Dietary Sucrose co-treated with Fructose co-treated with Glucose] results in increased expression of ACTA1 mRNA (PMID 37567420)
- [Dietary Fats co-treated with the compound co-treated with Dietary Sucrose co-treated with Fructose co-treated with Ethanol] results in increased expression of ACTA2 mRNA (PMID 37271273)
- [Dietary Fats co-treated with the compound co-treated with Dietary Sucrose co-treated with Fructose co-treated with Ethanol] results in increased expression of ACTA2 protein (PMID 37271273)
- [Dietary Fats co-treated with the compound co-treated with Dietary Sucrose co-treated with Fructose] results in increased expression of ACTA2 mRNA (PMID 37271273)
- [lard co-treated with the compound co-treated with Dietary Sucrose co-treated with Fructose co-treated with Glucose co-treated with Glyphosate] results in increased expression of ADAM19 mRNA (PMID 37567420)
- [lard co-treated with the compound co-treated with Dietary Sucrose co-treated with Fructose co-treated with Glucose co-treated with Herbicides] results in increased expression of ADAM32 mRNA (PMID 37567420)
- [lard co-treated with the compound co-treated with Dietary Sucrose co-treated with Fructose co-treated with Glucose co-treated with Herbicides] results in decreased expression of ADAM7 mRNA (PMID 37567420)
- [lard co-treated with the compound co-treated with Dietary Sucrose co-treated with Fructose co-treated with Glucose] results in increased expression of ADAM8 mRNA (PMID 37567420)
- [lard co-treated with the compound co-treated with Dietary Sucrose co-treated with Fructose co-treated with Glucose] results in increased expression of ADGRA1 mRNA (PMID 37567420)
- [lard co-treated with the compound co-treated with Dietary Sucrose co-treated with Fructose co-treated with Glucose] results in increased expression of ADGRB1 mRNA (PMID 37567420)
- [lard co-treated with the compound co-treated with Dietary Sucrose co-treated with Fructose co-treated with Glucose] results in increased expression of ADGRE4 mRNA (PMID 37567420)
- [lard co-treated with the compound co-treated with Dietary Sucrose co-treated with Fructose co-treated with Glucose co-treated with 2,4-Dichlorophenoxyacetic Acid] results in decreased expression of ADGRF4 mRNA (PMID 37567420)
- [lard co-treated with the compound co-treated with Dietary Sucrose co-treated with Fructose co-treated with Glucose co-treated with Herbicides] results in increased expression of ADGRG4 mRNA (PMID 37567420)
- Plant Preparations inhibits the reaction [the compound results in decreased secretion of ADIPOQ protein] (PMID 23900008)
- [lard co-treated with the compound co-treated with Dietary Sucrose co-treated with Fructose co-treated with Glucose] results in increased expression of ADRB3 mRNA (PMID 37567420)
- [lard co-treated with the compound co-treated with Dietary Sucrose co-treated with Fructose co-treated with Glucose co-treated with Herbicides] results in increased expression of AGBL4 mRNA (PMID 37567420)
- [lard co-treated with the compound co-treated with Dietary Sucrose co-treated with Fructose co-treated with Glucose co-treated with Glyphosate] results in increased expression of AIF1 mRNA (PMID 37567420)
- [lard co-treated with the compound co-treated with Dietary Sucrose co-treated with Fructose co-treated with Glucose co-treated with Herbicides] results in increased expression of AIRN mRNA (PMID 37567420)
- [lard co-treated with the compound co-treated with Dietary Sucrose co-treated with Fructose co-treated with Glucose] results in decreased expression of AKR1C14 mRNA (PMID 37567420)
- [lard co-treated with the compound co-treated with Dietary Sucrose co-treated with Fructose co-treated with Glucose] results in decreased expression of AKR1C18 mRNA (PMID 37567420)
- [lard co-treated with the compound co-treated with Dietary Sucrose co-treated with Fructose co-treated with Glucose co-treated with Glyphosate] results in decreased expression of AKR1C6 mRNA (PMID 37567420)
- the compound inhibits the reaction [Pravastatin results in decreased expression of ALDH1A2 mRNA] (PMID 16763553)
- [lard co-treated with the compound co-treated with Dietary Sucrose co-treated with Fructose co-treated with Glucose co-treated with 2,4-Dichlorophenoxyacetic Acid] results in increased expression of ALDH1L2 mRNA (PMID 37567420)
- [lard co-treated with the compound co-treated with Dietary Sucrose co-treated with Fructose co-treated with Glucose co-treated with 2,4-Dichlorophenoxyacetic Acid] results in decreased expression of ALDH3B3 mRNA (PMID 37567420)
- [lard co-treated with the compound co-treated with Dietary Sucrose co-treated with Fructose co-treated with Glucose co-treated with Herbicides] results in increased expression of ALDOA mRNA (PMID 37567420)
- [lard co-treated with the compound co-treated with Dietary Sucrose co-treated with Fructose co-treated with Glucose] results in decreased expression of ALK mRNA (PMID 37567420)
- 17-hydroxy-4,7,10,13,15,19-docosahexaenoic acid inhibits the reaction [[Dietary Fats co-treated with the compound] promotes the reaction [Silver Compounds results in decreased expression of ALOX15 mRNA]] (PMID 34601004)
- [Silver Compounds results in increased susceptibility to [Dietary Fats co-treated with the compound]] which results in decreased expression of ALOX15 mRNA (PMID 34601004)
- 14-hydroxydocosahexaenoic acid inhibits the reaction [[[Dietary Fats co-treated with the compound] results in increased susceptibility to Silver Compounds] which results in decreased expression of ALOX5 mRNA] (PMID 34601004)
- 17-hydroxy-4,7,10,13,15,19-docosahexaenoic acid inhibits the reaction [[[Dietary Fats co-treated with the compound] results in increased susceptibility to Silver Compounds] which results in decreased expression of ALOX5 mRNA] (PMID 34601004)
- 18(R)-hydroxyeicosapentaenoic acid inhibits the reaction [[[Dietary Fats co-treated with the compound] results in increased susceptibility to Silver Compounds] which results in decreased expression of ALOX5 mRNA] (PMID 34601004)
- [Dietary Fats co-treated with the compound] promotes the reaction [Silver Compounds results in decreased expression of ALOX5 mRNA] (PMID 34601004)
- [[Dietary Fats co-treated with the compound] results in increased susceptibility to Silver Compounds] which results in decreased expression of ALOX5 mRNA (PMID 34601004)
- [Silver Compounds results in increased susceptibility to [Dietary Fats co-treated with the compound]] which results in decreased expression of ALOX5 mRNA (PMID 34601004)
- [lard co-treated with the compound co-treated with Dietary Sucrose co-treated with Fructose co-treated with Glucose co-treated with 2,4-Dichlorophenoxyacetic Acid] results in decreased expression of ALPK3 mRNA (PMID 37567420)
- [the compound co-treated with Sodium Cholate] results in increased secretion of ALPL protein (PMID 27394961)
- MET gene mutant form promotes the reaction [[the compound co-treated with Sodium Cholate] results in increased secretion of ALPL protein] (PMID 27394961)
- [lard co-treated with the compound co-treated with Dietary Sucrose co-treated with Fructose co-treated with Glucose] results in increased expression of AMER2 mRNA (PMID 37567420)
- [lard co-treated with the compound co-treated with Dietary Sucrose co-treated with Fructose co-treated with Glucose] results in decreased expression of ANKS1B mRNA (PMID 37567420)
- [lard co-treated with the compound co-treated with Dietary Sucrose co-treated with Fructose co-treated with Glucose co-treated with 2,4-Dichlorophenoxyacetic Acid] results in decreased expression of AOC1 mRNA (PMID 37567420)
- [lard co-treated with the compound co-treated with Dietary Sucrose co-treated with Fructose co-treated with Glucose] results in increased expression of AOC1 mRNA (PMID 37567420)
- [lard co-treated with the compound co-treated with Dietary Sucrose co-treated with Fructose co-treated with Glucose co-treated with Herbicides] results in increased expression of APCS mRNA (PMID 37567420)
- [APOE gene mutant form affects the susceptibility to the compound] which affects the activity of and affects the localization of NFKB1 protein (PMID 18287887)
- [APOE gene mutant form affects the susceptibility to the compound] which affects the activity of and affects the localization of RELA protein (PMID 18287887)
- [APOE gene mutant form affects the susceptibility to the compound] which results in increased expression of CCL2 mRNA (PMID 18287887)
- [APOE gene mutant form affects the susceptibility to the compound] which results in increased expression of CCL2 protein (PMID 18287887)
- [APOE gene mutant form affects the susceptibility to the compound] which results in increased expression of NCF1 mRNA (PMID 18287887)
- [APOE gene mutant form affects the susceptibility to the compound] which results in increased expression of NCF1 protein (PMID 18287887)
- [APOE gene mutant form affects the susceptibility to the compound] which results in increased expression of RAC1 mRNA (PMID 18287887)
- [APOE gene mutant form affects the susceptibility to the compound] which results in increased expression of RAC1 protein (PMID 18287887)
- [APOE gene mutant form affects the susceptibility to the compound] which results in increased expression of TNF mRNA (PMID 18287887)
- [APOE gene mutant form affects the susceptibility to the compound] which results in increased expression of TNF protein (PMID 18287887)
- [APOE gene mutant form affects the susceptibility to the compound] which results in increased expression of VCAM1 mRNA (PMID 18287887)
- [APOE gene mutant form affects the susceptibility to the compound] which results in increased expression of VCAM1 protein (PMID 18287887)
- APOE gene mutant form results in increased susceptibility to the compound (PMID 18093987, 32081687)
- [APOE gene mutant form results in increased susceptibility to the compound] which results in increased expression of NOS2 protein (PMID 18093987)
- [APOE gene mutant form results in increased susceptibility to the compound] which results in increased expression of SELE protein (PMID 18093987)
- [APOE gene mutant form results in increased susceptibility to the compound] which results in increased expression of SELP protein (PMID 18093987)
- [APOE gene mutant form results in increased susceptibility to the compound] which results in increased expression of VCAM1 protein (PMID 18093987)
- APOE inhibits the reaction [the compound results in increased abundance of Cholesterol] (PMID 12472773)
- APOE protein affects the susceptibility to the compound (PMID 18287887)
- APOE protein affects the susceptibility to [the compound co-treated with Dietary Fats] (PMID 29813086)
- [APOE protein affects the susceptibility to [the compound co-treated with Dietary Fats]] which affects the susceptibility to JZL 184 (PMID 29813086)
- [[APOE protein affects the susceptibility to [the compound co-treated with Dietary Fats]] which affects the susceptibility to JZL 184] which affects the abundance of glyceryl 2-arachidonate (PMID 29813086)
- APOE protein affects the susceptibility to [Dietary Fats co-treated with the compound] (PMID 33462182)
- Felodipine inhibits the reaction [[APOE gene mutant form affects the susceptibility to the compound] which affects the activity of and affects the localization of NFKB1 protein] (PMID 18287887)
- Felodipine inhibits the reaction [[APOE gene mutant form affects the susceptibility to the compound] which affects the activity of and affects the localization of RELA protein] (PMID 18287887)
- Felodipine inhibits the reaction [[APOE gene mutant form affects the susceptibility to the compound] which results in increased expression of CCL2 mRNA] (PMID 18287887)
- Felodipine inhibits the reaction [[APOE gene mutant form affects the susceptibility to the compound] which results in increased expression of CCL2 protein] (PMID 18287887)
- Felodipine inhibits the reaction [[APOE gene mutant form affects the susceptibility to the compound] which results in increased expression of NCF1 mRNA] (PMID 18287887)
- Felodipine inhibits the reaction [[APOE gene mutant form affects the susceptibility to the compound] which results in increased expression of NCF1 protein] (PMID 18287887)
- Felodipine inhibits the reaction [[APOE gene mutant form affects the susceptibility to the compound] which results in increased expression of RAC1 mRNA] (PMID 18287887)
- Felodipine inhibits the reaction [[APOE gene mutant form affects the susceptibility to the compound] which results in increased expression of RAC1 protein] (PMID 18287887)
- Felodipine inhibits the reaction [[APOE gene mutant form affects the susceptibility to the compound] which results in increased expression of TNF mRNA] (PMID 18287887)
- Felodipine inhibits the reaction [[APOE gene mutant form affects the susceptibility to the compound] which results in increased expression of TNF protein] (PMID 18287887)
- Felodipine inhibits the reaction [[APOE gene mutant form affects the susceptibility to the compound] which results in increased expression of VCAM1 mRNA] (PMID 18287887)
- Felodipine inhibits the reaction [[APOE gene mutant form affects the susceptibility to the compound] which results in increased expression of VCAM1 protein] (PMID 18287887)
- [lard co-treated with the compound co-treated with Dietary Sucrose co-treated with Fructose co-treated with Glucose] results in increased expression of APOE mRNA (PMID 37567420)
- N-(oxo-5,6-dihydrophenanthridin-2-yl)-N,N-dimethylacetamide hydrochloride inhibits the reaction [[APOE gene mutant form results in increased susceptibility to the compound] which results in increased expression of NOS2 protein] (PMID 18093987)
- N-(oxo-5,6-dihydrophenanthridin-2-yl)-N,N-dimethylacetamide hydrochloride inhibits the reaction [[APOE gene mutant form results in increased susceptibility to the compound] which results in increased expression of SELP protein] (PMID 18093987)
- N-(oxo-5,6-dihydrophenanthridin-2-yl)-N,N-dimethylacetamide hydrochloride inhibits the reaction [[APOE gene mutant form results in increased susceptibility to the compound] which results in increased expression of VCAM1 protein] (PMID 18093987)
- PARP1 gene mutant form inhibits the reaction [[APOE gene mutant form results in increased susceptibility to the compound] which results in increased expression of NOS2 protein] (PMID 18093987)
- PARP1 gene mutant form inhibits the reaction [[APOE gene mutant form results in increased susceptibility to the compound] which results in increased expression of SELE protein] (PMID 18093987)
- PARP1 gene mutant form inhibits the reaction [[APOE gene mutant form results in increased susceptibility to the compound] which results in increased expression of SELP protein] (PMID 18093987)
- PARP1 gene mutant form inhibits the reaction [[APOE gene mutant form results in increased susceptibility to the compound] which results in increased expression of VCAM1 protein] (PMID 18093987)
- [lard co-treated with the compound co-treated with Dietary Sucrose co-treated with Fructose co-treated with Glucose] results in increased expression of APOL6 mRNA (PMID 37567420)
- [lard co-treated with the compound co-treated with Dietary Sucrose co-treated with Fructose co-treated with Glucose co-treated with 2,4-Dichlorophenoxyacetic Acid] results in increased expression of APOL7E mRNA (PMID 37567420)
- [lard co-treated with the compound co-treated with Dietary Sucrose co-treated with Fructose co-treated with Glucose] results in decreased expression of APOL7E mRNA (PMID 37567420)
- [lard co-treated with the compound co-treated with Dietary Sucrose co-treated with Fructose co-treated with Glucose co-treated with Glyphosate] results in increased expression of APOL9A mRNA (PMID 37567420)
- [lard co-treated with the compound co-treated with Dietary Sucrose co-treated with Fructose co-treated with Glucose co-treated with Glyphosate] results in increased expression of APOL9B mRNA (PMID 37567420)
- [lard co-treated with the compound co-treated with Dietary Sucrose co-treated with Fructose co-treated with Glucose] results in increased expression of APOL9B mRNA (PMID 37567420)
- [lard co-treated with the compound co-treated with Dietary Sucrose co-treated with Fructose co-treated with Glucose co-treated with Glyphosate] results in increased expression of APOO-PS mRNA (PMID 37567420)
- [lard co-treated with the compound co-treated with Dietary Sucrose co-treated with Fructose co-treated with Glucose co-treated with Herbicides] results in decreased expression of AQP5 mRNA (PMID 37567420)
- [lard co-treated with the compound co-treated with Dietary Sucrose co-treated with Fructose co-treated with Glucose] results in increased expression of AQP5 mRNA (PMID 37567420)
- [lard co-treated with the compound co-treated with Dietary Sucrose co-treated with Fructose co-treated with Glucose co-treated with Herbicides] results in increased expression of AQP8 mRNA (PMID 37567420)
- [lard co-treated with the compound co-treated with Dietary Sucrose co-treated with Fructose co-treated with Glucose co-treated with Herbicides] results in increased expression of AREG mRNA (PMID 37567420)
- [lard co-treated with the compound co-treated with Dietary Sucrose co-treated with Fructose co-treated with Glucose co-treated with Herbicides] results in increased expression of ARHGAP20OS mRNA (PMID 37567420)
- [lard co-treated with the compound co-treated with Dietary Sucrose co-treated with Fructose co-treated with Glucose co-treated with 2,4-Dichlorophenoxyacetic Acid] results in decreased expression of ARHGAP33OS mRNA (PMID 37567420)
- [lard co-treated with the compound co-treated with Dietary Sucrose co-treated with Fructose co-treated with Glucose] results in increased expression of ARHGAP33OS mRNA (PMID 37567420)
- [lard co-treated with the compound co-treated with Dietary Sucrose co-treated with Fructose co-treated with Glucose co-treated with Herbicides] results in increased expression of ARL4AOS mRNA (PMID 37567420)
- [lard co-treated with the compound co-treated with Dietary Sucrose co-treated with Fructose co-treated with Glucose co-treated with Glyphosate] results in increased expression of ARL5C mRNA (PMID 37567420)
- [lard co-treated with the compound co-treated with Dietary Sucrose co-treated with Fructose co-treated with Glucose co-treated with Glyphosate] results in decreased expression of ARSJ mRNA (PMID 37567420)
- [lard co-treated with the compound co-treated with Dietary Sucrose co-treated with Fructose co-treated with Glucose co-treated with 2,4-Dichlorophenoxyacetic Acid] results in increased expression of ART2B mRNA (PMID 37567420)
- [lard co-treated with the compound co-treated with Dietary Sucrose co-treated with Fructose co-treated with Glucose] results in decreased expression of ASCL1 mRNA (PMID 37567420)
- [lard co-treated with the compound co-treated with Dietary Sucrose co-treated with Fructose co-treated with Glucose co-treated with 2,4-Dichlorophenoxyacetic Acid] results in decreased expression of ASPG mRNA (PMID 37567420)
- [lard co-treated with the compound co-treated with Dietary Sucrose co-treated with Fructose co-treated with Glucose co-treated with Herbicides] results in increased expression of ASPN mRNA (PMID 37567420)
- [lard co-treated with the compound co-treated with Dietary Sucrose co-treated with Fructose co-treated with Glucose] results in increased expression of ATF3 mRNA (PMID 37567420)
- [lard co-treated with the compound co-treated with Dietary Sucrose co-treated with Fructose co-treated with Glucose co-treated with Glyphosate] results in increased expression of B2M mRNA (PMID 37567420)
- [lard co-treated with the compound co-treated with Dietary Sucrose co-treated with Fructose co-treated with Glucose] results in decreased expression of B3GNT6 mRNA (PMID 37567420)
- [lard co-treated with the compound co-treated with Dietary Sucrose co-treated with Fructose co-treated with Glucose] results in decreased expression of B4GALNT4 mRNA (PMID 37567420)
- [lard co-treated with the compound co-treated with Dietary Sucrose co-treated with Fructose co-treated with Glucose co-treated with Herbicides] results in increased expression of B9D1OS mRNA (PMID 37567420)
- [lard co-treated with the compound co-treated with Dietary Sucrose co-treated with Fructose co-treated with Glucose co-treated with Herbicides] results in increased expression of BARX2 mRNA (PMID 37567420)
- [lard co-treated with the compound co-treated with Dietary Sucrose co-treated with Fructose co-treated with Glucose co-treated with Glyphosate] results in increased expression of BATF2 mRNA (PMID 37567420)
- [the compound co-treated with Sodium Cholate] results in increased expression of BAX protein (PMID 27394961)
- [Dietary Fats co-treated with the compound co-treated with Dietary Sucrose co-treated with Fructose co-treated with Ethanol] results in increased expression of BAX protein (PMID 37271273)
- [lard co-treated with the compound co-treated with Dietary Sucrose co-treated with Fructose co-treated with Glucose] results in decreased expression of BCAS3OS1 mRNA (PMID 37567420)
- [lard co-treated with the compound co-treated with Dietary Sucrose co-treated with Fructose co-treated with Glucose co-treated with Glyphosate] results in decreased expression of BCL11A mRNA (PMID 37567420)
- [the compound co-treated with Sodium Cholate] results in decreased expression of BCL2 protein (PMID 27394961)
- [lard co-treated with the compound co-treated with Dietary Sucrose co-treated with Fructose co-treated with Glucose co-treated with Glyphosate] results in increased expression of BCL2A1D mRNA (PMID 37567420)
- [lard co-treated with the compound co-treated with Dietary Sucrose co-treated with Fructose co-treated with Glucose co-treated with Herbicides] results in increased expression of BCO1 mRNA (PMID 37567420)
- [the compound co-treated with Dietary Fats] results in decreased expression of BECN1 protein (PMID 30208301)
- trigonelline inhibits the reaction [[the compound co-treated with Dietary Fats] results in decreased expression of BECN1 protein] (PMID 30208301)
- [lard co-treated with the compound co-treated with Dietary Sucrose co-treated with Fructose co-treated with Glucose co-treated with Herbicides] results in decreased expression of BEGAIN mRNA (PMID 37567420)
- [lard co-treated with the compound co-treated with Dietary Sucrose co-treated with Fructose co-treated with Glucose] results in increased expression of BHMT mRNA (PMID 37567420)
- [lard co-treated with the compound co-treated with Dietary Sucrose co-treated with Fructose co-treated with Glucose co-treated with Glyphosate] results in increased expression of BMPER mRNA (PMID 37567420)
- [lard co-treated with the compound co-treated with Dietary Sucrose co-treated with Fructose co-treated with Glucose co-treated with Glyphosate] results in increased expression of BST2 mRNA (PMID 37567420)
- [lard co-treated with the compound co-treated with Dietary Sucrose co-treated with Fructose co-treated with Glucose] results in increased expression of BTBD17 mRNA (PMID 37567420)
- [lard co-treated with the compound co-treated with Dietary Sucrose co-treated with Fructose co-treated with Glucose co-treated with Herbicides] results in decreased expression of C3 mRNA (PMID 37567420)
- [lard co-treated with the compound co-treated with Dietary Sucrose co-treated with Fructose co-treated with Glucose] results in increased expression of C3 mRNA (PMID 37567420)
- [lard co-treated with the compound co-treated with Dietary Sucrose co-treated with Fructose co-treated with Glucose co-treated with Glyphosate] results in increased expression of C4B mRNA (PMID 37567420)
- [lard co-treated with the compound co-treated with Dietary Sucrose co-treated with Fructose co-treated with Glucose] results in increased expression of C5AR1 mRNA (PMID 37567420)
- [lard co-treated with the compound co-treated with Dietary Sucrose co-treated with Fructose co-treated with Glucose co-treated with Glyphosate] results in decreased expression of CABP4 mRNA (PMID 37567420)
- [lard co-treated with the compound co-treated with Dietary Sucrose co-treated with Fructose co-treated with Glucose co-treated with 2,4-Dichlorophenoxyacetic Acid] results in increased expression of CACNA1S mRNA (PMID 37567420)
- [lard co-treated with the compound co-treated with Dietary Sucrose co-treated with Fructose co-treated with Glucose] results in increased expression of CALCA mRNA (PMID 37567420)
- [lard co-treated with the compound co-treated with Dietary Sucrose co-treated with Fructose co-treated with Glucose co-treated with Herbicides] results in decreased expression of CAR15 mRNA (PMID 37567420)
- [lard co-treated with the compound co-treated with Dietary Sucrose co-treated with Fructose co-treated with Glucose co-treated with Herbicides] results in increased expression of CAR3 mRNA (PMID 37567420)
- [the compound co-treated with Sodium Cholate] results in increased cleavage of CASP3 protein (PMID 27394961)
- MET gene mutant form promotes the reaction [[the compound co-treated with Sodium Cholate] results in increased cleavage of CASP3 protein] (PMID 27394961)
- [Dietary Fats co-treated with the compound co-treated with Dietary Sucrose co-treated with Fructose co-treated with Ethanol] results in decreased expression of CAT protein (PMID 37271273)

Compound: Cholesterol, Dietary (MeSH D002791)
